Organism: Escherichia coli K-12 MG1655
EC: 2.7.1.40
General function: Involved in magnesium ion binding
Specific function: ATP + pyruvate = ADP + phosphoenolpyruvate

Reactions
Nucleoside triphosphate + Pyruvic acid <=> NDP + Phosphoenolpyruvic acid
Phosphoenolpyruvic acid + Adenosine diphosphate + Hydrogen ion + ADP => Adenosine triphosphate + Pyruvic acid

Pathways
fructose metabolism (PW000913); glycerol metabolism (PW000914); glycerol metabolism II (PW000915); glycerol metabolism III (sn-glycero-3-phosphoethanolamine) (PW000916); glycerol metabolism IV (glycerophosphoglycerol) (PW000917); glycerol metabolism V (glycerophosphoserine) (PW000918); glycolysis and pyruvate dehydrogenase (PW000785); superpathway of D-glucarate and D-galactarate degradation (PW000795)

Metabolites
Adenosine triphosphate; ADP; dADP; dATP; dGDP; dGTP; Guanosine diphosphate; Guanosine triphosphate; Hydrogen ion; Phosphoenolpyruvic acid; Pyruvic acid

Gene Ontology
Function: alkali metal ion binding; binding; catalytic activity; cation binding; ion binding; kinase activity; magnesium ion binding; metal ion binding; potassium ion binding; pyruvate kinase activity; transferase activity; transferase activity, transferring phosphorus-containing groups
Process: alcohol metabolic process; glucose catabolic process; glucose metabolic process; glycolysis; hexose metabolic process; metabolic process; monosaccharide metabolic process; small molecule metabolic process

References
PMID 9097039, PMID 9278503, PMID 16738553, PMID 9023191, PMID 9298646, PMID 8591049, PMID 2674937, PMID 2653362, PMID 10751408, PMID 1859631, PMID 18723842

Protein: Pyruvate kinase I (pykF, b1676, UniProt P0AD61); also called PK-1